Curated chemical-gene interactions, Comparative Toxicogenomics Database
Organism: organism not stated

The compound results in decreased activity of protein:
- MAP3K14, MAP3K7, TNFRSF1A, TRAF2 (PMID 23845509)

Compound: goniothalamin (MeSH C103280)
